HOOK2: pathway-derived functional interactions
Reactome functional interaction network. Organism: Homo sapiens.

HOOK2 is acted on by [expression control] SP1, TFAP2A.